Organism: Pseudomonas aeruginosa PAO1
Source: Abasy Atlas

Repressed targets (1):
- gnuT (PA2322), gluconate permease: strong evidence

Regulon: gntR regulon
Regulator gene: PA2320, GntR family transcriptional regulator
